MIR4677 (Homo sapiens): relations recorded in Comparative Toxicogenomics Database

MIR4677 is affected by Lactic Acid [PMID 30851411].